Nelfinavir Drug Metabolism Action Pathway (PW144350)

Organism: Homo sapiens
Category: Drug Action

Compounds and other labels in the diagram:
Nelfinavir